Pathway figure: A central role of Batf3 DCs and the STING pathway in orchestrating anti-tumor T cell responses
Paper: Innate immune signaling and regulation in cancer immunotherapy. Leticia Corrales, et al. Cell Res. 2017 Jan;27(1):96-108. PMC5223230, F1
Candidate Homo sapiens genes, from OCR of the figure and alias matching: BATF3, CCL4, CXCL9, CXCL10

Caption: A central role of Batf3 DCs and the STING pathway in orchestrating anti-tumor T cell responses. Tumor cells displaying a T cell-inflamed phenotype produce chemokines, such as CCL4, which recruit Batf3 DCs. Tumor cell turnover and perhaps death results in the liberation of DNA and other DAMPs that gain access to infiltrating APCs, including DCs. Cytosolic DNA in APCs activates the STING pathway, resulting in the secretion of type I IFNs and also of the chemokines CXCL9 and CXCL10. Tumor endothelial cells can also contribute to the production of type I IFNs. This cytokine subsequently facilitates the activation of tumor-infiltrating Batf3 DCs, which take up tumor-associated antigens and migrate via the lymphatics to the tumor-draining lymph node, where they cross-prime tumor-specific CD8+ T cells. The activated CD8+ T cells undergo clonal expansion in the tumor-draining lymph node and traffic via the bloodstream. They are recruited back to the tumor microenvironment under the influence of CXCL9 and CXCL10 also released by Batf3 DCs in the tumor microenvironment. Dynamic movement of infiltrated CD8+ effector T cells results in direct contact with tumor cells, which can lead to tumor cell death. If tumor cells are not completely eliminated, then immune inhibitory pathways suppress T cell activation as part of a negative feedback loop.
